Organism: Corynebacterium kroppenstedtii (strain DSM 44385 / JCM 11950 / CIP 105744 / CCUG 35717)

Member: Pup--protein ligase, gene pafA (ckrop_0910), UniProt C4LIK9, EC 6.3.1.19
  ATP + [prokaryotic ubiquitin-like protein]-L-glutamate + [protein]-L-lysine = ADP + phosphate + N(6)-([prokaryotic ubiquitin-like protein]-gamma-L-glutamyl)-[protein]-L-lysine.
  Evidence for the pathway: by sequence model

Pathway: protein pupylation (protein modification) in Corynebacterium kroppenstedtii (strain DSM 44385 / JCM 11950 / CIP 105744 / CCUG 35717).
